Complex: Vacuolar ATPase
Organism: Bos taurus
Source: CORUM 5.0

Subunits:
1. ATP6AP1
2. ATP6AP2
3. ATP6V0A1
4. ATP6V0C
5. ATP6V0D1
6. ATP6V0E1
7. ATP6V1A
8. ATP6V1B1
9. ATP6V1C1
10. ATP6V1D
11. ATP6V1E1
12. ATP6V1F
13. ATP6V1G1